nitroalkane oxidase
Rhea reaction RHEA:26490

Enzyme classification: EC 1.7.3.1, nitroalkane oxidase
Equation: a secondary nitroalkane + O2 + H2O = a ketone + nitrite + H2O2 + H(+)
Left side:
- a secondary nitroalkane [secondary nitroalkane]: CHEBI:139218; formula CHNO2R2, charge 0; SMILES *C(*)[N+](=O)[O-]
- O2 [dioxygen]: CHEBI:15379; formula O2, charge 0; SMILES O=O
- H2O [water]: CHEBI:15377; formula H2O, charge 0; SMILES O
Right side:
- a ketone [ketone]: CHEBI:17087; formula COR2, charge 0; SMILES [1*]C([2*])=O
- nitrite: CHEBI:16301; formula NO2, charge -1; SMILES O=N[O-]
- H2O2 [hydrogen peroxide]: CHEBI:16240; formula H2O2, charge 0; SMILES OO
- H(+) [hydron]: CHEBI:15378; formula H, charge 1; SMILES [H+]
Reaction SMILES (left to right): *C(*)[N+](=O)[O-].O=O.[H]O[H]>>[1*]C([2*])=O.O=N[O-].[H]OO[H].[H+]
Status: approved, chemically balanced.
Gene Ontology function: GO:0052664 nitroalkane oxidase activity
Cross-references: MetaCyc RXN-11045; KEGG R10389

Enzymes curated in Swiss-Prot (2 proteins, 2 organisms):
- Fusarium oxysporum (Fusarium vascular wilt): Nitroalkane oxidase (Q8X1D8; experimental; PMID:11867731, PMID:12862464, PMID:17994768, PMID:19265437, PMID:22538)
- Podospora anserina (strain S / ATCC MYA-4624 / DSM 980 / FGSC 10383) (Pleurage anserina): Pa_5_6340, Nitroalkane oxidase (B2AM55; experimental; PMID:20481475)

Literature: PMID:22538, PMID:28529198, PMID:17994768, PMID:15713081, PMID:20481475, PMID:12862464, PMID:19265437
